A KEGG ortholog group

[Pathways]
* Neuroactive ligand-receptor interaction (map04080)
* Hormone signaling (map04081)
* map04900 (map04900)
* Thyroid hormone signaling pathway (map04919)

[Diseases]
* Thyroid hormone resistance syndrome (H00249)

[Functional classification]
* KEGG Orthology (KO) > Brite Hierarchies > Protein families: genetic information processing > Transcription factors
* KEGG Orthology (KO) > Brite Hierarchies > Protein families: signaling and cellular processes > Nuclear receptors
* Transcription factors > Eukaryotic type > Zinc finger > Cys4 thyroid hormone receptor-like
* Nuclear receptors > 1. Thyroid hormone like > 1A. Thyroid hormone receptor (THR)

Name of this ortholog: thyroid hormone receptor beta
KEGG ortholog K08362
Symbol: THRB, NR1A2

[Genes in model organisms]
* Homo sapiens (human): THRB
* Mus musculus (house mouse): Thrb
* Rattus norvegicus (rat): Thrb
* Danio rerio (zebrafish): thrb

[References]
* Liu YW et al. Temporal expression and T3 induction of thyroid hormone receptors alpha1 and beta1 during early embryonic and larval development in zebrafish, Danio rerio. Mol Cell Endocrinol 159:187-95 (2000) doi:10.1016/s0303-7207(99)00193-8
* Bassett JH et al. Mechanisms of thyroid hormone receptor-specific nuclear and extra nuclear actions. Mol Cell Endocrinol 213:1-11 (2003) doi:10.1016/j.mce.2003.10.033
